Relations of Homo sapiens LIMS2 in Comparative Toxicogenomics Database, through Pathway Commons
This database curates links between chemicals and genes. Its gene-to-gene pairs are inferred by rule, often only because both genes are linked to the same chemical, so the cited papers may not show a direct effect.

LIMS2 is affected by Aflatoxin B2 alpha [PMID 30157460]; CGP 52608 [PMID 28238834]; N(alpha)-methyl-L-tryptophan [PMID 31054353]; aflatoxin B1 [PMID 22100608, 30157460]; aldehyde [PMID 25014914]; benzo[a]pyrene [PMID 27901495]; benzo[a]pyrene diol epoxide I [PMID 20382639]; benzo[e]pyrene [PMID 30157460]; butanal [PMID 26079696]; cadmium atom [PMID 35301059]; cisplatin [PMID 22023808, 27392435]; cobalt dichloride [PMID 19320972]; copper(II) sulfate [PMID 19549813]; cyclosporin A [PMID 27989131]; dexamethasone [PMID 22733784, 25047013]; gold molecular entity [PMID 34973136]; methapyrilene [PMID 30157460]; pentanal [PMID 26079696]; propanal [PMID 26079696]; silicon dioxide [PMID 29203145, 34973136]; sunitinib [PMID 31533062]; titanium dioxide [PMID 34973136]; triclosan [PMID 30510588]; valproic acid [PMID 29154799].
LIMS2 is in a complex with RORA.